SI (Homo sapiens): relations recorded in KEGG
These relations were computed from reaction records, so a cited paper may support only one of the underlying steps.

SI catalyses a step that follows the step catalysed by GALM.
SI catalyses a step that precedes the step catalysed by GALM [PMID 807575, 12753898].